Leukemia Inhibitory Factor Promotes Castration-resistant Prostate Cancer and Neuroendocrine Differentiation by Activated ZBTB46.
Source: Biofactoid, through Pathway Commons. Organism: Homo sapiens.
The pairs below are inferred automatically from reactions and complexes. Any citations are for those, not for the pair itself.

Network:
- androsta-1,4-diene-3,17-dione affects AR.
- LIF changes the state of STAT3 [PMID 22142222].
- LIF controls phosphorylation of STAT3.
- AR controls expression of ZBTB46.
- ZBTB46 controls expression of LIF.

Genes (4): AR, LIF, STAT3, ZBTB46
Small molecules (1): androsta-1,4-diene-3,17-dione